Organism: Vibrio cholerae serotype O1 (strain M66-2)

Sub-pathway: 5-formamido-1-(5-phospho-D-ribosyl)imidazole-4-carboxamide from 5-amino-1-(5-phospho-D-ribosyl)imidazole-4-carboxamide (10-formyl THF route)
Step 1 of 1: Bifunctional purine biosynthesis protein PurH, gene purH (VCM66_0261), UniProt C3LQN2, EC 2.1.2.3, 3.5.4.10
  (6R)-10-formyltetrahydrofolate + 5-amino-1-(5-phospho-beta-D-ribosyl)imidazole-4-carboxamide = 5-formamido-1-(5-phospho-D-ribosyl)imidazole-4-carboxamide + (6S)-5,6,7,8-tetrahydrofolate [RHEA:22192]
  IMP + H2O = 5-formamido-1-(5-phospho-D-ribosyl)imidazole-4-carboxamide [RHEA:18445]
  Evidence for the pathway: by sequence model

Sub-pathway: IMP from 5-formamido-1-(5-phospho-D-ribosyl)imidazole-4-carboxamide
Step 1 of 1: Bifunctional purine biosynthesis protein PurH, gene purH (VCM66_0261), UniProt C3LQN2, EC 2.1.2.3, 3.5.4.10
  (6R)-10-formyltetrahydrofolate + 5-amino-1-(5-phospho-beta-D-ribosyl)imidazole-4-carboxamide = 5-formamido-1-(5-phospho-D-ribosyl)imidazole-4-carboxamide + (6S)-5,6,7,8-tetrahydrofolate [RHEA:22192]
  IMP + H2O = 5-formamido-1-(5-phospho-D-ribosyl)imidazole-4-carboxamide [RHEA:18445]
  Evidence for the pathway: by sequence model

Sub-pathway: N(2)-formyl-N(1)-(5-phospho-D-ribosyl)glycinamide from N(1)-(5-phospho-D-ribosyl)glycinamide (formate route)
Step 1 of 1: Formate-dependent phosphoribosylglycinamide formyltransferase, gene purT (VCM66_1183), UniProt C3LLS4, EC 6.3.1.21
  N(1)-(5-phospho-beta-D-ribosyl)glycinamide + formate + ATP => N(2)-formyl-N(1)-(5-phospho-beta-D-ribosyl)glycinamide + ADP + phosphate + H(+) [RHEA:24829]
  Function: Involved in the de novo purine biosynthesis. Catalyzes the transfer of formate to 5-phospho-ribosyl-glycinamide (GAR), producing 5-phospho-ribosyl-N-formylglycinamide (FGAR). Formate is provided by PurU via hydrolysis of 10-formyl-tetrahydrofolate.
  Evidence for the pathway: by sequence model

Sub-pathway: 5-amino-1-(5-phospho-D-ribosyl)imidazole from N(2)-formyl-N(1)-(5-phospho-D-ribosyl)glycinamide
Step 2 of 2: Phosphoribosylformylglycinamidine cyclo-ligase, gene purM (VCM66_2149), UniProt C3LPN0, EC 6.3.3.1
  2-formamido-N(1)-(5-O-phospho-beta-D-ribosyl)acetamidine + ATP = 5-amino-1-(5-phospho-beta-D-ribosyl)imidazole + ADP + phosphate + H(+) [RHEA:23032]
  Location: Cytoplasm
  Evidence for the pathway: by sequence model

Pathway: IMP biosynthesis via de novo pathway (purine metabolism) in Vibrio cholerae serotype O1 (strain M66-2).
